RACGAP1 (Rac GTPase activating protein 1)
Homo sapiens, PhosphoSitePlus regulatory sites

Protein type: GAP; GAP, Rac/Rho
UniProt: Q9H0H5

Modified sites with a known effect (6):
- S149 phosphorylation: RLSTIDEsGSILSDI | function: enzymatic activity, induced | process: cell cycle regulation | note: induces Rho GTPase activity | PMID 35477750
- S157 phosphorylation: GSILSDIsFDKTDES | function: molecular association, regulation; enzymatic activity, induced | process: cell cycle regulation; cytoskeletal reorganization | protein binding: ECT2 (induced); PPP2CA (disrupted) | note: induces Rho GTPase activity | PMID 19468302; 25486482; 27453045; 35477750
- S164 phosphorylation: SFDKTDEsLDWDSSL | function: molecular association, regulation; enzymatic activity, induced | process: cell cycle regulation; cytoskeletal reorganization | protein binding: ECT2 (induced) | note: induces Rho GTPase activity; restrain ectopic or premature cytokinesis onset | PMID 25486482; 35477750
- S170 phosphorylation: ESLDWDSsLVKTFKL | function: molecular association, regulation; enzymatic activity, induced | process: cell cycle regulation | protein binding: PPP2CA (disrupted) | note: induces Rho GTPase activity | PMID 19468302; 27453045; 35477750
- T249 phosphorylation: WTRSRRKtGTLQPWN | function: molecular association, regulation | process: cell motility, induced | protein binding: IQGAP1 (induced) | note: drives pseudopod extension and invasive migration, suppression of Rac activity and concomitant activation of RhoA | PMID 24019536
- S387 phosphorylation: ETGLYRIsGCDRTVK | domain RhoGAP | function: activity, induced | process: cell cycle regulation; cell growth, altered | note: regulates cytokinesis; overexpression of the S387D mutant enhances the colony-forming ability of the v-Src-transformed cells | PMID 12689593; 19555392
